Caption: Expansion of circadian rhythm signaling pathways. A. A KEGG pathway mapped to our predicted network. B. Sub-network of circadian rhythm signaling pathways constructed by seven proteins. C. An expanded sub-network of rhythm signaling pathway-related proteins. Proteins in blue region are two-component response regulator proteins. Proteins in orange are associated with plant phototonus related process. Proteins in green have no previously known function, which have potential molecular function in rice photosynthesis based on our network prediction. D. The expanded circadian rhythm signaling pathways.
Paper: Computational Identification of Protein-Protein Interactions in Rice Based on the Predicted Rice Interactome Network. Pengcheng Zhu, et al. Genomics Proteomics Bioinformatics. 2011 Oct;9(4-5):128-137. PMC5054448, F4
Pathway figure: Expansion of circadian rhythm signaling pathways
